Organism: Chlamydia trachomatis serovar D (strain ATCC VR-885 / DSM 19411 / UW-3/Cx)

Sub-pathway: protein N(6)-(lipoyl)lysine from octanoyl-[acyl-carrier-protein]
Step 2 of 2: Lipoyl synthase, gene lipA (CT_558), UniProt O84562, EC 2.8.1.8
  [[Fe-S] cluster scaffold protein carrying a second [4Fe-4S](2+) cluster] + N(6)-octanoyl-L-lysyl-[protein] + 2 oxidized [2Fe-2S]-[ferredoxin] + 2 S-adenosyl-L-methionine + 4 H(+) = [[Fe-S] cluster scaffold protein] + N(6)-[(R)-dihydrolipoyl]-L-lysyl-[protein] + 4 Fe(3+) + 2 hydrogen sulfide + 2 5'-deoxyadenosine + 2 L-methionine + 2 reduced [2Fe-2S]-[ferredoxin] [RHEA:16585]
  Cofactors: [4Fe-4S] cluster
  Location: Cytoplasm
  Evidence for the pathway: by sequence model

Pathway: protein lipoylation via endogenous pathway (protein modification) in Chlamydia trachomatis serovar D (strain ATCC VR-885 / DSM 19411 / UW-3/Cx).
